1-Dodecanoyl-sn-glycerol (cpd09672) in ModelSEED biochemistry

formula C15H30O4, charge 0, mass 274.0; SMILES CCCCCCCCCCCC(=O)OC[C@@H](O)CO; InChIKey ARIWANIATODDMH-AWEZNQCLSA-N

Synonyms: (2S)-2,3-dihydroxypropyl dodecanoate; (2S)-2,3-dihydroxypropyl laurate; 1-lauroyl-sn-glycerol; MG (12:0/0:0/0:0); [(2S)-2,3-bis(oxidanyl)propyl] dodecanoate

KEGG C13854; MetaCyc CPD-21337; ChEBI 75529

Formed in:
- H2O + 1-dodecanoyl-sn-glycerol 3-phosphate => Phosphate + 1-Dodecanoyl-sn-glycerol (rxn48172)
- H2O + 1-dodecanoyl-sn-glycero-3-phosphocholine => H+ + Phosphocholine + 1-Dodecanoyl-sn-glycerol (rxn51324)